A drug

## Properties
* Formula: (C21H37FN2O3S)2. C4H4O4
* Exact mass: 948.5127
* Mol weight: 949.26

## Efficacy
* Antiarrhythmic, Potassium channel blocker

## Targets
* KCNH2

The drug described above: Trecetilide fumarate (USAN)
KEGG drug D06206

## Classification
* Target-based classification of drugs > Ion channels > Voltage-gated ion channels > Potassium channels > KCNH2

## Comment
* Class III antiarrhythmic agent
* Sematilide derivative
* Chemical structure group: DG02906

## Cross-references
* CAS: 191349-60-7
* PubChem: 47207864
* LigandBox: D06206
